IMP biosynthesis via de novo pathway in Bifidobacterium longum (strain NCC 2705)

Class: Purine metabolism

Sub-pathway: 5-amino-1-(5-phospho-D-ribosyl)imidazole-4-carboxamide from 5-amino-1-(5-phospho-D-ribosyl)imidazole-4-carboxylate
Step 1 of 2: Phosphoribosylaminoimidazole-succinocarboxamide synthase, gene purC (BL1107), UniProt Q8G5A9, EC 6.3.2.6
  5-amino-1-(5-phospho-D-ribosyl)imidazole-4-carboxylate + L-aspartate + ATP = (2S)-2-[5-amino-1-(5-phospho-beta-D-ribosyl)imidazole-4-carboxamido]succinate + ADP + phosphate + 2 H(+) [RHEA:22628]
  Evidence for the pathway: by sequence model

Sub-pathway: 5-formamido-1-(5-phospho-D-ribosyl)imidazole-4-carboxamide from 5-amino-1-(5-phospho-D-ribosyl)imidazole-4-carboxamide (10-formyl THF route)
Step 1 of 1: Bifunctional purine biosynthesis protein PurH, gene purH (BL0735), UniProt Q8G6B1, EC 2.1.2.3, 3.5.4.10
  (6R)-10-formyltetrahydrofolate + 5-amino-1-(5-phospho-beta-D-ribosyl)imidazole-4-carboxamide = 5-formamido-1-(5-phospho-D-ribosyl)imidazole-4-carboxamide + (6S)-5,6,7,8-tetrahydrofolate [RHEA:22192]
  IMP + H2O = 5-formamido-1-(5-phospho-D-ribosyl)imidazole-4-carboxamide [RHEA:18445]
  Evidence for the pathway: by sequence model

Sub-pathway: IMP from 5-formamido-1-(5-phospho-D-ribosyl)imidazole-4-carboxamide
Step 1 of 1: Bifunctional purine biosynthesis protein PurH, gene purH (BL0735), UniProt Q8G6B1, EC 2.1.2.3, 3.5.4.10
  (6R)-10-formyltetrahydrofolate + 5-amino-1-(5-phospho-beta-D-ribosyl)imidazole-4-carboxamide = 5-formamido-1-(5-phospho-D-ribosyl)imidazole-4-carboxamide + (6S)-5,6,7,8-tetrahydrofolate [RHEA:22192]
  IMP + H2O = 5-formamido-1-(5-phospho-D-ribosyl)imidazole-4-carboxamide [RHEA:18445]
  Evidence for the pathway: by sequence model

Sub-pathway: N(2)-formyl-N(1)-(5-phospho-D-ribosyl)glycinamide from N(1)-(5-phospho-D-ribosyl)glycinamide (formate route)
Step 1 of 1: Formate-dependent phosphoribosylglycinamide formyltransferase, gene purT (BL1105), UniProt Q8G5B0, EC 6.3.1.21
  N(1)-(5-phospho-beta-D-ribosyl)glycinamide + formate + ATP => N(2)-formyl-N(1)-(5-phospho-beta-D-ribosyl)glycinamide + ADP + phosphate + H(+) [RHEA:24829]
  Function: Involved in the de novo purine biosynthesis. Catalyzes the transfer of formate to 5-phospho-ribosyl-glycinamide (GAR), producing 5-phospho-ribosyl-N-formylglycinamide (FGAR). Formate is provided by PurU via hydrolysis of 10-formyl-tetrahydrofolate.
  Evidence for the pathway: by sequence model

Sub-pathway: 5-amino-1-(5-phospho-D-ribosyl)imidazole from N(2)-formyl-N(1)-(5-phospho-D-ribosyl)glycinamide
Step 2 of 2: Phosphoribosylformylglycinamidine cyclo-ligase, gene purM (BL1122), UniProt Q8G595, EC 6.3.3.1
  2-formamido-N(1)-(5-O-phospho-beta-D-ribosyl)acetamidine + ATP = 5-amino-1-(5-phospho-beta-D-ribosyl)imidazole + ADP + phosphate + H(+) [RHEA:23032]
  Location: Cytoplasm
  Evidence for the pathway: by sequence model
